Equation: (2Z,4E)-2-hydroxy-6-oxohexa-2,4-dienoate + H2O = 2-oxopent-4-enoate + formate + H(+)
Participants:
- (2Z,4E)-2-hydroxy-6-oxohexa-2,4-dienoate: CHEBI:71198; formula C6H5O4, charge -1; SMILES O=C/C=C/C=C(\O)C(=O)[O-]
- H2O [water]: CHEBI:15377; formula H2O, charge 0; SMILES O
- 2-oxopent-4-enoate: CHEBI:11641; formula C5H5O3, charge -1; SMILES C=CCC(=O)C(=O)[O-]
- formate: CHEBI:15740; formula CHO2, charge -1; SMILES O=C[O-]
- H(+) [hydron]: CHEBI:15378; formula H, charge 1; SMILES [H+]
Reaction SMILES (left to right): [H]C(=O)/C=C/C=C(\O)C(=O)[O-].[H]O[H]>>C=CCC(=O)C(=O)[O-].[H]C(=O)[O-].[H+]
Status: approved, chemically balanced.

Enzymes curated in Swiss-Prot (2 proteins, 2 organisms):
- Pseudomonas putida (Arthrobacter siderocapsulatus): xylF (P23106; experimental)
- Pseudomonas sp. (strain CF600): dmpD (P19076)

Literature: PMID:7890778, PMID:4325686, PMID:3481421

Enzyme classification: EC 3.7.1.9, 2-hydroxymuconate-6-semialdehyde hydrolase
Gene Ontology function: GO:0018775 2-hydroxymuconate-semialdehyde hydrolase activity
Cross-references: MetaCyc 3.7.1.9-RXN; KEGG R02604
Comment: Published in: "Purification and some properties of the 2-hydroxy-6-oxohepta-2,4-dienoate hydrolase (2-hydroxymuconic semialdehyde hydrolase) encoded by the TOL plasmid pWW0 from Pseudomonas putida mt-2." Duggleby C.J., Williams P.A. J. Gen. Microbiol. 132:2459-2474(1991)
Rhea entry RHEA:14549.
